# KIAA0319L
Organism: Homo sapiens
Protein name: Dyslexia-associated protein KIAA0319-like protein

Receptors in cell-cell communication lists:
1. ILDR1 (Immunoglobulin-like domain-containing receptor 1): listed by Cellinker (via LIANA), NicheNet v2
2. MPZL3 (Myelin protein zero-like protein 3): listed by Cellinker (via LIANA), NicheNet v2
3. UNC5A (Netrin receptor UNC5A): listed by Cellinker (via LIANA), NicheNet v2
4. SIGLEC8 (Sialic acid-binding Ig-like lectin 8): listed by NicheNet v2